Reactions and enzymes of one metabolic pathway
-  (EC SPONTANEOUS); 2-iminobutanoate/2-iminopropanoate deaminase (EC 3.5.99.10) [Homo sapiens RIDA; Mus musculus Rida; Escherichia coli K-12 ridA; Arabidopsis thaliana RIDA; Bacillus subtilis subsp. subtilis str. 168 ridA]: 2-aminoacrylate + H2O = pyruvate + NH3
   note: spontaneous   two-step reaction (see R11100+R11099); natural substrates
   ids: KEGG R08698; MetaCyc RXN-8899; BRENDA BS454174
- alliin lyase (EC 4.4.1.4): petiveriin = phenylmethanesulfenate + 2-aminoprop-2-enoate
   note: natural substrates
   ids: MetaCyc RXN-11524
- no enzyme assigned: phenylmethanesulfenate = petivericin + H2O
   note: natural substrates
   ids: MetaCyc RXN-11525
-  (EC 1.1.1.M1): phenylmethanesulfenate + NADP+ = (Z)-phenylmethanethial S-oxide + NADPH + H+
   note: natural substrates
   ids: MetaCyc RXN-11526
-  (EC 1.1.1.M1): phenylmethanesulfenate + NAD+ = (Z)-phenylmethanethial S-oxide + NADH + H+
   note: natural substrates
   ids: MetaCyc RXN-11526_WOP
Gene names in square brackets are Swiss-Prot proteins with that EC number.

Pathway: (Z)-phenylmethanethial S-oxide biosynthesis (MetaCyc pathway; reactions matched in BKMS-react)